Relations of Homo sapiens ADCY3 in HumanCyc, through Pathway Commons
Pathway Commons derived these pairs by rule from the database's reactions. Any PMIDs belong to those reactions, and may not test the pair.

ADCY3 catalyses a step that follows the step catalysed by ATP5F1A [PMID 12110673]; ATP5F1B [PMID 12110673]; ATP5F1C [PMID 12110673]; ATP5F1D [PMID 12110673]; ATP5F1E [PMID 12110673]; ATP5MC1 [PMID 12110673]; ATP5MC2 [PMID 12110673]; ATP5MC3 [PMID 12110673]; ATP5ME [PMID 12110673]; ATP5MF [PMID 12110673]; ATP5MG [PMID 12110673]; ATP5PB [PMID 12110673]; ATP5PD [PMID 12110673]; ATP5PF [PMID 12110673]; ATP5PO [PMID 12110673]; ATP6V0A1 [PMID 9572882, 9916796, 10888887, 18157129, 18632794, 19113919]; ATP6V0B [PMID 9572882, 9916796, 10888887, 18157129, 18632794, 19113919]; ATP6V0C [PMID 9572882, 9916796, 10888887, 18157129, 18632794, 19113919]; ATP6V0D1 [PMID 9572882, 9916796, 10888887, 18157129, 18632794, 19113919]; ATP6V0E1 [PMID 9572882, 9916796, 10888887, 18157129, 18632794, 19113919]; ATP6V1A [PMID 9572882, 9916796, 10888887, 18157129, 18632794, 19113919]; ATP6V1B2 [PMID 9572882, 9916796, 10888887, 18157129, 18632794, 19113919]; ATP6V1C1 [PMID 9572882, 9916796, 10888887, 18157129, 18632794, 19113919]; ATP6V1D [PMID 9572882, 9916796, 10888887, 18157129, 18632794, 19113919]; ATP6V1E1 [PMID 9572882, 9916796, 10888887, 18157129, 18632794, 19113919].
ADCY3 catalyses a step that follows the step catalysed by ATP6V1F [PMID 9572882, 9916796, 10888887, 18157129, 18632794, 19113919]; ATP6V1G1 [PMID 9572882, 9916796, 10888887, 18157129, 18632794, 19113919]; ATP6V1H [PMID 9572882, 9916796, 10888887, 18157129, 18632794, 19113919]; ATPAF1 [PMID 12110673]; ATPAF2 [PMID 12110673]; MT-ATP6 [PMID 12110673]; MT-ATP8 [PMID 12110673]; NUDT10 [PMID 12121577]; NUDT11 [PMID 12121577]; NUDT5 [PMID 27257257]; PKLR [PMID 1427768, 1677768, 1896471, 2001286, 2040271, 2114169 and 41 more]; PKM [PMID 1427768, 1677768, 1854723, 1896471, 2001286, 2040271 and 42 more]; VDAC1; VDAC2; VDAC3; VPS9D1 [PMID 12110673].
ADCY3 controls consumption of ATP(4-) [PMID 1427768, 1677768, 2001286, 2114169, 3104109, 6328915 and 33 more].
ADCY3 controls production of 3',5'-cyclic AMP(1-) [PMID 1427768, 1677768, 2001286, 2114169, 3104109, 6328915 and 33 more].